acetate---CoA ligase (ADP-forming)
KEGG ortholog K24012
Symbol: acdAB
EC: 6.2.1.13

## Reactions catalysed
  ATP + Acetate + CoA <=> ADP + Acetyl-CoA + Orthophosphate (R00229)
  ATP + Propanoate + CoA <=> ADP + Orthophosphate + Propanoyl-CoA (R00920)

## Pathways
  Glycolysis / Gluconeogenesis (map00010)
  Pyruvate metabolism (map00620)
  Propanoate metabolism (map00640)
  Metabolic pathways (map01100)
  Microbial metabolism in diverse environments (map01120)

## Functional classification
  KEGG Orthology (KO) > Brite Hierarchies > Protein families: metabolism > Lipid biosynthesis proteins
  Enzymes > 6. Ligases > 6.2  Forming carbon-sulfur bonds > 6.2.1  Acid-thiol ligases > 6.2.1.13  acetate---CoA ligase (ADP-forming)
  Lipid biosynthesis proteins > Acyl-CoA ligase > Short/medium chain acyl-CoA ligase

## Genes in model organisms
  Pseudomonas aeruginosa PAO1: pauA, PA4978

## Cross-references
  COG: COG1042
  GO: 0043758

## References
  Musfeldt M and Schonheit P. Novel type of ADP-forming acetyl coenzyme A synthetase in hyperthermophilic archaea: heterologous expression and characterization of isoenzymes from the sulfate reducer Archaeoglobus fulgidus and the methanogen Methanococcus jannaschii. J Bacteriol 184:636-44 (2002) doi:10.1128/JB.184.3.636-644.2002
